EC 2.1.1.362: [histone H4]-N-methyl-L-lysine20 N-methyltransferase (BRENDA)
BRENDA pathways: carnitine metabolism
KEGG pathways: Lysine degradation

Protein:
- Drosophila elegans, Homo sapiens, Drosophila melanogaster [Fang 2002, Souza 2009, Sakaguchi 2008]
- SET8 sequence; Drosophila melanogaster [Fang 2002]
- KMT5A (Q9NQR1) (KMT5A (Q9NQR1): HeLa cells; KMT5A (Q9NQR1): SET8 sequence); Homo sapiens [Fang 2002]
- NSD1 (Q96L73) (cf. EC 2.1.1.357); Homo sapiens [Morishita 2011]

Reaction and mechanism:
- S-adenosyl-L-methionine + histone L-lysine = S-adenosyl-L-homocysteine + histone N6-methyl-L-lysine (amino acid sequence comparison); Homo sapiens, Drosophila elegans [Fang 2002]
- S-adenosyl-L-methionine + histone L-lysine = S-adenosyl-L-homocysteine + histone N6-methyl-L-lysine (enzyme is encoded on genes containing the SET-domain sequence, substrate specificity is connected to SET sequence); Drosophila melanogaster, Homo sapiens, Drosophila elegans [Fang 2002]

Natural substrates and products:
- histone methylation has significant effects on heterochromatin formation and transcriptional regulation; Homo sapiens, Drosophila elegans [Fang 2002]
- S-adenosyl-L-methionine + histone L-lysine -> S-adenosyl-L-homocysteine + histone N6-methyl-L-lysine; Drosophila melanogaster [Fang 2002]
- S-adenosyl-L-methionine + histone L-lysine -> S-adenosyl-L-homocysteine + histone N6-methyl-L-lysine (Lys20 of histone 4, SET8); Homo sapiens, Drosophila elegans [Fang 2002]

Substrates and products:
- S-adenosyl-L-methionine + histone H4(K20) -> ?; Drosophila melanogaster [Sakaguchi 2008]
- S-adenosyl-L-methionine + histone H4(K20) -> ? (trimethylation at lysine 20 of histone H4); Homo sapiens [Souza 2009]
- S-adenosyl-L-methionine + histone L-lysine -> S-adenosyl-L-homocysteine + histone N6-methyl-L-lysine; Drosophila elegans [Fang 2002]
- S-adenosyl-L-methionine + histone L-lysine -> S-adenosyl-L-homocysteine + histone N6-methyl-L-lysine (Lys20 of histone 4); Drosophila melanogaster, Homo sapiens [Fang 2002]
- S-adenosyl-L-methionine + histone L-lysine -> S-adenosyl-L-homocysteine + histone N6-methyl-L-lysine (high substrate and methylation site specificity); Drosophila melanogaster, Homo sapiens [Fang 2002]

Function:
- physiological function (Suv4-20 is not required for survival and does not control position-effect variegation); Drosophila melanogaster [Sakaguchi 2008]

Localisation:
- nucleosome; Drosophila melanogaster [Sakaguchi 2008]
- nucleus; Homo sapiens [Fang 2002]
- nucleus (SUV420H2 is strongly associated to pericentric heterochromatin, the N-terminus of SUV420H2 comprising then catalytically active SET domain is dispersed within the nucleus, whereas the C-terminal part of the protein is associated with heterochromatin); Homo sapiens [Souza 2009]

Source tissue:
- larva; Drosophila melanogaster [Sakaguchi 2008]

Variants:
- H299A (overlap PCR, destroyed SET gene, no activity remaining); Drosophila elegans [Fang 2002]

Subunits:
- monomer (1 * 45000, SDS-PAGE); Homo sapiens, Drosophila elegans [Fang 2002]

Molecular weight:
- 45000 Da (SDS-PAGE); Homo sapiens, Drosophila elegans [Fang 2002]
- 52000 Da (about 52000 Da, SDS-PAGE); Homo sapiens [Souza 2009]

Crystal structure:
- the SET domain is composed of three groups of canonical beta-sheets arranged in a triangular fashion with a group of two beta-sheets closely neighboring a conserved alpha-helix defining a cleft for the binding to the histone-tail ligand. The cofactor AdoMet and substrate bind at two adjacent sites to the SET domain. The histone-tail ligand binds into a groove formed by both the SET and postSET domains. The cofactor AdoMet binds into a distinct pocket located on the other side of the SET domain and acts as a methyl group donor. Both AdoMet and the L-lysine-histone are connected through a narrow tunnel where the methyl group is channeled. In the structure of the peptide-less NSDx02SET domain, the postSET domain loop is extended on top of the histone binding site, which sterically prevents the binding of either H3K36 or H4K20 substrates. In the presence of ligand, a network of residues stabilizes the H4-peptide tail on the binding site; Homo sapiens [Morishita 2011]

Cloning:
- glutathione-S-transferase-fusion protein, SET gene; Homo sapiens, Drosophila elegans [Fang 2002]
- TAP-tagged protein is expressed in L929 cells; Homo sapiens [Souza 2009]

Purification:
- partial; Homo sapiens [Fang 2002]
- tandem affinity purification; Homo sapiens [Souza 2009]

Names used:
- histone H4 lysine20 di- and trimethyltransferase; Drosophila melanogaster [Sakaguchi 2008]
- histone H4-K20 trimethyltransferase,; Drosophila melanogaster [Sakaguchi 2008]
- histone methyltransferase; Homo sapiens [Souza 2009]
- Hmt4-20/Suv4-20; Drosophila melanogaster [Sakaguchi 2008]
- NSD1; Homo sapiens [Morishita 2011]
- SUV420H2; Homo sapiens [Souza 2009]

References:
[Fang 2002] Fang, J.; Feng, Q.; Ketel, C.S.; Wang, H.; Cao, R.; Xia, L.; Erdjument-Bromage, H.; Tempst, P.; Simon, J.A.; Zhang, Y. Purification and functional characterization of SET8, a nucleosomal histone H4-lysine 20-specific methyltransferase (2002), Curr. Biol., 12, 1086-1099.
[Souza 2009] Souza, P.; Voelkel, P.; Trinel, D.; Vandamme, J.; Rosnoblet, C.; Heliot, L.; Angrand, P. The histone methyltransferase SUV420H2 and heterochromatin proteins HP1 interact but show different dynamic behaviours (2009), BMC Cell Biol., 10, 41.
[Sakaguchi 2008] Sakaguchi, A.; Karachentsev, D.; Seth-Pasricha, M.; Druzhinina, M.; Steward, R. Functional characterization of the Drosophila Hmt4-20/Suv4-20 histone methyltransferase (2008), Genetics, 179, 317-322.
[Morishita 2011] Morishita, M.; Di Luccio, E. Structural insights into the regulation and the recognition of histone marks by the SET domain of NSD1 (2011), Biochem. Biophys. Res. Commun., 412, 214-219 .